Ethinyl Estradiol
Oryzias latipes, Comparative Toxicogenomics Database, MeSH D004997

Ethinyl Estradiol affects the expression of mRNA:
- ACTA1, ACTG1, ADAMTS20, BMP6, CALD1, CD81, CDH5, COL4A1, COL4A2, CXXC5, CYP19A1, EFEMP2, EPB41, FAM187A, FAM20C, FLNC, FOLR1, GPC1, ID1, KCNS2, MYOCD, NR0B1, NR0B2, NR5A1, PDLIM3, PGM5, PGR, PTPRN, SLPI, SOX9, TGM2, TULP1, VENTX (PMID 23300682)
- ESR1 (PMID 21963593)
- SLC12A2 (PMID 31048106)

Ethinyl Estradiol results in increased expression of mRNA:
- ESR1, VTG1, VTG2 (PMID 15820104)
- CYP19B, ESR2 (PMID 24992288)
- 1-SF (PMID 12359393)
- CFTR (PMID 31048106)
- CYP19A1A (PMID 10967398)
- OL-VIT1 (PMID 16323805)

Ethinyl Estradiol results in decreased expression of mRNA:
- CYP11A, ESR2 (PMID 21963593)
- ATP1A3B (PMID 31048106)

Ethinyl Estradiol results in increased activity of protein:
- CYP19A1A (PMID 14668108)
- ESR1 (PMID 22000336)

Ethinyl Estradiol affects the activity of protein:
- CYP19A1 (PMID 15719995)

Ethinyl Estradiol results in increased expression of protein:
- CYP19A1A (PMID 17317329)

Interactions in context:
- [Ethinyl Estradiol co-treated with Letrozole] results in decreased expression of AR mRNA (PMID 21963593)
- Letrozole inhibits the reaction [Ethinyl Estradiol results in increased expression of ESR1 mRNA] (PMID 21963593)
- Tamoxifen inhibits the reaction [Ethinyl Estradiol results in increased expression of ESR1 mRNA] (PMID 21963593)
- [Ethinyl Estradiol co-treated with Letrozole] results in increased expression of ESR2 mRNA (PMID 21963593)
- Letrozole inhibits the reaction [Ethinyl Estradiol results in increased expression of VTG1 mRNA] (PMID 21963593)
- Tamoxifen promotes the reaction [Ethinyl Estradiol results in increased expression of VTG1 mRNA] (PMID 21963593)
- Letrozole inhibits the reaction [Ethinyl Estradiol results in increased expression of VTG2 mRNA] (PMID 21963593)
- Tamoxifen inhibits the reaction [Ethinyl Estradiol results in increased expression of VTG2 mRNA] (PMID 21963593)

Effects on cell and tissue processes:
- Ethinyl Estradiol results in increased apoptotic process, in Germ Cells (PMID 23300682)
- Ethinyl Estradiol affects blood circulation, in Embryonic Structures, Blood (PMID 24992288)
- Ethinyl Estradiol results in increased negative regulation of fertilization, in Ovum (PMID 33486801)
- Ethinyl Estradiol results in increased positive regulation of intracellular estrogen receptor signaling pathway, in Tissues (PMID 28728110)
